Reaction: NAD(P) + H2O2 = NAD(P)H + O2
Not balanced or not checked.
Compounds:
- NAD(P) (MNXM137; metacycM:NAD-P-OR-NOP), C21H25N7O14P2*, charge -1, SMILES [*]O[C@@H]1[C@H](O)[C@@H](COP(=O)([O-])OP(=O)([O-])OC[C@H]2O[C@@H]([N+]3=CC=CC(C(N)=O)=C3)[C@H](O)[C@@H]2O)O[C@H]1N1C=NC2=C(N)N=CN=C21
- H2O2 (MNXM732620; chebi:16240), H2O2, charge 0, SMILES [H]OO[H]
- NAD(P)H (MNXM162231; metacycM:NADH-P-OR-NOP), C21H26N7O14P2*, charge -2, SMILES [*]O[C@@H]1[C@H](O)[C@@H](COP(=O)([O-])OP(=O)([O-])OC[C@H]2O[C@@H](N3C=CCC(C(N)=O)=C3)[C@H](O)[C@@H]2O)O[C@H]1N1C=NC2=C1N=CN=C2N
- O2 (MNXM735438; chebi:15379), O2, charge 0, SMILES O=O

The same reaction in each source database:
- MetaCyc: NAD(P)H + H+ + dioxygen => NAD(P)+ + hydrogen peroxide
- ModelSEED: O2 + H+ + NADH-P-OR-NOP = H2O2 + NAD-P-OR-NOP

Names: p138tox; NAD(P)H oxidase; NAD(P)H:oxygen oxidoreductase; NADPH oxidase; RXN-10745.c; THOX2; ThOX; dual oxidase; thyroid NADPH oxidase; thyroid oxidase; thyroid oxidase 2; NAD(P)H oxidase (H2O2-forming)
EC numbers: 1.6.3.1 (NAD(P)H oxidase (H2O2-forming))
Source identifiers: MetaCyc RXN-10745, ModelSEED rxn21096
MetaNetX MNXR116499
